Pathway figure: Collagen XVII (C XVII) ectodomain (Ecto) shedding modulates A6B4 integrin-driven motility and proliferation of wound keratinocytes
Paper: Tension in Cancer. Stefanie Löffek, et al. Int J Mol Sci. 2016 Nov;17(11):1910. PMC5133907, Figure 1

Caption: Collagen XVII (C XVII) ectodomain (Ecto) shedding modulates α6β4 integrin-driven motility and proliferation of wound keratinocytes. In resting skin collagen XVII and α6β4 integrin are part of the hemidesmosomal adhesion complexes and the continuously shed collagen XVII ectodomain (low shedding rate) is integrated into the basement membrane (BM). During cutaneous wound healing, when the hemidesmosomes (HDs) at the wound edges are disrupted via epidermal growth factor receptor (EGFR)-mediated phosphorylation of the β4-subunit, collagen XVII shedding is strongly induced. The released ecto- and endodomains have a repressive function on keratinocyte velocity and proliferation through dampening of α6β4 integrin-driven Akt/ mechanistic Target of Rapamycin (mTOR) pathway activation. While the released ectodomain is part of the newly formed BM surface topography, the membrane tethered endodomain stump seems to be involved in cell-intrinsic motility via formation of the front-to-rear polarity (Figure adapted from []).
